EC 3.4.23.46: memapsin 2 (BRENDA) (part 7 of 10)
Reaction: broad endopeptidase specificity. Cleaves Glu-Val-Asn-Leu-/-Asp-Ala-Glu-Phe in the Swedish variant of Alzheimer's amyloid precursor protein

Malamas, M.S.; Erdei, J.; Gunawan, I.; Turner, J.; Hu, Y.; Wagner, E.; Fan, K.; Chopra, R.; Olland, A.; Bard, J.; Jacobsen, S.; Magolda, R.L.; Pangalos, M.; Robichaud, A.J. Design and synthesis of 5,5-disubstituted aminohydantoins as potent and selective human beta-secretase (BACE1) inhibitors (2010), J. Med. Chem., 53, 1146-1158.
Organisms: Homo sapiens, Mus musculus
IC50: 0.00159 mM for 2-amino-5-(4-methoxy-3-methylphenyl)-3-methyl-5-[3-(pyrimidin-5-yl)phenyl]-3,5-dihydro-4H-imidazol-4-one (pH and temperature not specified in the publication) [Homo sapiens]; 0.00172 mM for 2-amino-5-(4-methoxyphenyl)-3-methyl-5-phenyl-3,5-dihydro-4H-imidazol-4-one (pH and temperature not specified in the publication) [Homo sapiens]; 0.00184 mM for 2-amino-5-(4-chlorophenyl)-3-methyl-5-phenyl-3,5-dihydro-4H-imidazol-4-one (pH and temperature not specified in the publication) [Homo sapiens]; 0.00184 mM for 2-amino-5-(biphenyl-3-yl)-5-[4-methoxy-3-(propan-2-yloxy)phenyl]-3-methyl-3,5-dihydro-4H-imidazol-4-one (pH and temperature not specified in the publication) [Homo sapiens]; 0.00184 mM for 2-amino-5-[4-fluoro-3-(2-fluoropyridin-3-yl)phenyl]-5-(4-methoxy-3-methylphenyl)-3-methyl-3,5-dihydro-4H-imidazol-4-one (pH and temperature not specified in the publication) [Homo sapiens]; 0.00232 mM for 5-[2-amino-4-(4-methoxy-3-methylphenyl)-1-methyl-5-oxo-4,5-dihydro-1H-imidazol-4-yl]biphenyl-2-carbonitrile (pH and temperature not specified in the publication) [Homo sapiens]; 0.00248 mM for 2-amino-5-[3-(6-fluoropyridin-3-yl)phenyl]-3-methyl-5-[4-(trifluoromethoxy)phenyl]-3,5-dihydro-4H-imidazol-4-one (pH and temperature not specified in the publication) [Homo sapiens]; 0.00251 mM for 2-amino-5-[3-(2-methoxypyridin-3-yl)phenyl]-3-methyl-5-[4-(trifluoromethoxy)phenyl]-3,5-dihydro-4H-imidazol-4-one (pH and temperature not specified in the publication) [Homo sapiens]; 0.00253 mM for 2-amino-5-(3-ethoxyphenyl)-3-methyl-5-(tricyclo[3.3.1.1(3,7)]dec-1-yl)-3,5-dihydro-4H-imidazol-4-one (pH and temperature not specified in the publication) [Homo sapiens]; 0.0028 mM for 2-amino-5-[4-fluoro-3-(pyrimidin-5-yl)phenyl]-5-(4-methoxy-3-methylphenyl)-3-methyl-3,5-dihydro-4H-imidazol-4-one (pH and temperature not specified in the publication) [Homo sapiens]; 0.00387 mM for 2-amino-3-methyl-5-(tricyclo[3.3.1.1(3,7)]dec-1-yl)-5-[3-(trifluoromethoxy)phenyl]-3,5-dihydro-4H-imidazol-4-one (pH and temperature not specified in the publication) [Homo sapiens]; 0.00417 mM for 2-amino-5-(biphenyl-3-yl)-5-(3,4-dimethoxyphenyl)-3-methyl-3,5-dihydro-4H-imidazol-4-one (pH and temperature not specified in the publication) [Homo sapiens]; 0.00433 mM for 2-amino-5-(4-ethyl-3-methoxyphenyl)-3-methyl-5-(tricyclo[3.3.1.1(3,7)]dec-1-yl)-3,5-dihydro-4H-imidazol-4-one (pH and temperature not specified in the publication) [Homo sapiens]; 0.00504 mM for 2-amino-5-[2-fluoro-3-(pyrimidin-5-yl)phenyl]-3-methyl-5-[4-(trifluoromethoxy)phenyl]-3,5-dihydro-4H-imidazol-4-one (pH and temperature not specified in the publication) [Homo sapiens]; 0.00516 mM for 2-amino-3-ethyl-5,5-diphenyl-3,5-dihydro-4H-imidazol-4-one (pH and temperature not specified in the publication) [Homo sapiens]; 0.00555 mM for 2-amino-5-(3-butoxyphenyl)-3-methyl-5-(tricyclo[3.3.1.1(3,7)]dec-1-yl)-3,5-dihydro-4H-imidazol-4-one (pH and temperature not specified in the publication) [Homo sapiens]; 0.00599 mM for 2-amino-5-[3-(6-methoxypyridin-3-yl)phenyl]-3-methyl-5-[4-(trifluoromethoxy)phenyl]-3,5-dihydro-4H-imidazol-4-one (pH and temperature not specified in the publication) [Homo sapiens]; 0.00629 mM for 2-amino-5-(3-methoxy-4-methylphenyl)-3-methyl-5-(tricyclo[3.3.1.1(3,7)]dec-1-yl)-3,5-dihydro-4H-imidazol-4-one (pH and temperature not specified in the publication) [Homo sapiens]; 0.00959 mM for 2-amino-5-(3,4-dimethoxyphenyl)-3-methyl-5-(tricyclo[3.3.1.1(3,7)]dec-1-yl)-3,5-dihydro-4H-imidazol-4-one (pH and temperature not specified in the publication) [Homo sapiens]; 0.00969 mM for 2-amino-5-[4-fluoro-3-(pyrimidin-5-yl)phenyl]-3-methyl-5-[4-(trifluoromethoxy)phenyl]-3,5-dihydro-4H-imidazol-4-one (pH and temperature not specified in the publication) [Homo sapiens]; 0.08719 mM for 2-amino-5,5-diphenyl-3,5-dihydro-4H-imidazol-4-one (pH and temperature not specified in the publication) [Homo sapiens]
Crystal structure: hanging drop vapor diffusion method, using 6% (w/v) PEG3350, 0.1 M sodium acetate, pH 5.4 [Homo sapiens]
Cloning: expressed in Escherichia coli [Homo sapiens]; expression in CHO cell line [Mus musculus, Homo sapiens]
Purification: protein-A sepharose column chromatography and gel filtration [Homo sapiens]
Names used: BACE2 [Homo sapiens]; beta-secretase [Homo sapiens]

Ahmed, R.R.; Holler, C.J.; Webb, R.L.; Li, F.; Beckett, T.L.; Murphy, M.P. BACE1 and BACE2 enzymatic activities in Alzheimer’s disease (2010), J. Neurochem., 112, 1045-1053.
Organisms: Homo sapiens
Natural substrates and products: amyloid precursor protein + H2O -> fragments of amyloid precursor protein (BACE1 cleaves amyloid precursor protein at the beta-site); amyloid precursor protein-DELTANL + H2O -> ? (the Swedish familial mutation in APP (DELTANL) enhances beta-secretase cleavage)
Inhibitors (-): N-((1S,2R)-1-benzyl-3-cyclopropylamino-2-hydroxy-propyl)-5-(methanesulfonyl-methyl-amino)-N'-((R)-1-phenyl-ethyl)-isophthalamide (beta-secretase inhibitor IV)
IC50: 0.000015 mM for N-((1S,2R)-1-benzyl-3-cyclopropylamino-2-hydroxy-propyl)-5-(methanesulfonyl-methyl-amino)-N'-((R)-1-phenyl-ethyl)-isophthalamide (pH and temperature not specified in the publication)
Function: physiological function (BACE1 is the principle beta-secretase responsible for the production of beta-amyloid in the brain)
Expression: up-regulated (BACE1 activity is substantially increased in the superior frontal gyrus in Alzheimer’s disease cases)
Localisation: endosome; Golgi apparatus
Source tissue: brain (high expression); cerebral cortex (samples from frontal cortex of both Alzheimer's disease-affected individuals and age-matched controls. BACE1 activity shows a significant positive correlation with the amount of extractable amyloid beta-peptide, and BACE1 protein and activity are significantly increased in cases of alzheimer's disease); neuron; pancreas (high expression)
Application: medicine (samples from frontal cortex of both Alzheimer's disease-affected individuals and age-matched controls. BACE1 activity shows a significant positive correlation with the amount of extractable amyloid beta-peptide, and BACE1 protein and activity are significantly increased in cases of alzheimer's disease)
Names used: BACE1; beta-secretase

Klaver, D.W.; Wilce, M.C.; Gasperini, R.; Freeman, C.; Juliano, J.P.; Parish, C.; Foa, L.; Aguilar, M.I.; Small, D.H. Glycosaminoglycan-induced activation of the beta-secretase (BACE1) of Alzheimers disease (2010), J. Neurochem., 112, 1552-1561.
Organisms: Homo sapiens
Protein: BACE1 (P56817)
Natural substrates and products: amyloid precursor protein + H2O -> fragments of amyloid precursor protein
Substrates and products: Mca-SEVNLDAEFRK(2,4-dinitrophenyl)RR-NH2 + H2O -> ?
Activators (+): bovine lung heparin (0.0001 mg/ml increases BACE1 activity by 1600%); heparan sulfate (0.0001 mg/ml increases BACE1 activity by 900%); heparin (heparin can increase the enzyme activity of the partially active zymogen proBACE1); heparin disaccharide does not stimulate proBACE1 activity at a concentration of 0.00001-0.1 mg/ml; mucosal heparin (0.0001 mg/ml increases BACE1 activity by 900%, heparin tetrasaccharide inhibits stimulation of proBACE1 by full-length mucosal heparin at concentrations of greater than 0.0005 mg/ml); poly-D-glutamic acid (0.0001 mg/ml increases BACE1 activity by 170%); polysialic acid (0.0001 mg/ml increases BACE1 activity by 160%)
Function: metabolism (BACE1 is responsible for the first step in the production of the beta-amyloid protein of Alzheimer's disease)
Names used: BACE1; beta-secretase; beta-site APP cleaving enzyme

McAllister, C.; Long, J.; Bowers, A.; Walker, A.; Cao, P.; Honda, S.; Harada, N.; Staufenbiel, M.; Shen, Y.; Li, R. Genetic targeting aromatase in male amyloid precursor protein transgenic mice down-regulates beta-secretase (BACE1) and prevents Alzheimer-like pathology and cognitive impairment (2010), J. Neurosci., 30, 7326-7334.
Organisms: Mus musculus
Natural substrates and products: amyloid precursor protein + H2O -> fragments of amyloid precursor protein (BACE1 cleaves APP at the N-terminal end of the Abeta sequence, producing a 14000 Da C-terminal fragment beta or C99)
Substrates and products: 7-amido-4-methylcoumarin-Glu-Val-Asn-Leu-Asp-Ala-Glu-Phe-(Lys-2,4-dinitrophenyl)-OH + H2O -> ?; 7-amido-4-methylcoumarin-Glu-Val-Lys-Met-Asp-Ala-Glu-Phe-(Lys-2,4-dinitrophenyl)-OH + H2O -> ?
Expression: down-regulated (endogenous testosterone, independent of estrogen, downregulates BACE1 activities at transcriptional level. Heterozygous transgenic APP23/aromatase male mice exhibit decreased BACE1 protein expression and activity compared with control mice at age of 12 and 18 months)
Source tissue: brain
Names used: BACE-1; beta-secretase; beta-site APP cleaving enzyme 1

Mancini, F.; Andrisano, V. Development of a liquid chromatographic system with fluorescent detection for beta-secretase immobilized enzyme reactor on-line enzymatic studies (2010), J. Pharm. Biomed. Anal., 52, 355-361.
Organisms: Homo sapiens
Natural substrates and products: Swedish mutation of amyloid precursor protein + H2O -> fragments of Swedish mutation of amyloid precursor protein
Substrates and products: casein-FITC + H2O -> ?; M-2420 peptide + H2O -> MCA-Ser-Glu-Val-Asn-Leu + Asp-Ala-Glu-Phe-(N6-dinitrophenylacetyl)Lys-amide (cleavage occurs between Leu and Asp); panvera peptide + H2O -> ?
Inhibitors (-): (-)-gallocatechin gallate (less potent inhibitor); Lys-Thr-Glu-Glu-Ile-Ser-Glu-Val-Asn-[statine(3S,4S)]-Val-Ala-Glu-Phe-OH; N-((1S,2R)-1-benzyl-3-cyclopropylamino-2-hydroxy-propyl)-5-(methanesulfonyl-methyl-amino)-N'-((R)-1-phenyl-ethyl)-isophthalamide (beta-secretase inhibitor IV, potent inhibitor); OM99-2 (i.e. Glu-Val-Asn-[(2R,4S,5S)-5-amino-4-hydroxy-2,7-dimethyl-octanoyl]-Ala-Glu-Phe-OH, potent inhibitor); pepstatin A (less potent inhibitor)
IC50: 0.00004 mM for OM99-2 (free enzyme, pH and temperature not specified in the publication); 0.00014 mM for Lys-Thr-Glu-Glu-Ile-Ser-Glu-Val-Asn-[statine(3S,4S)]-Val-Ala-Glu-Phe-OH (enzyme reactor-immobilized enzyme, pH and temperature not specified in the publication); 0.00014 mM for Lys-Thr-Glu-Glu-Ile-Ser-Glu-Val-Asn-[statine(3S,4S)]-Val-Ala-Glu-Phe-OH (free enzyme, pH and temperature not specified in the publication); 0.00046 mM for N-((1S,2R)-1-benzyl-3-cyclopropylamino-2-hydroxy-propyl)-5-(methanesulfonyl-methyl-amino)-N'-((R)-1-phenyl-ethyl)-isophthalamide (enzyme reactor-immobilized enzyme, pH and temperature not specified in the publication); 0.0007 mM for OM99-2 (enzyme reactor-immobilized enzyme, pH and temperature not specified in the publication); 0.00311 mM for (-)-gallocatechin gallate (free enzyme, pH and temperature not specified in the publication); 0.02119 mM for pepstatin A (free enzyme, pH and temperature not specified in the publication); 0.1275 mM for (-)-gallocatechin gallate (enzyme reactor-immobilized enzyme, pH and temperature not specified in the publication); 0.482 mM for pepstatin A (enzyme reactor-immobilized enzyme, pH and temperature not specified in the publication)
KM: 0.00191 mM for M-2420 peptide (apparent value, free enzyme, pH and temperature not specified in the publication); 0.00832 mM for M-2420 peptide (apparent value, immobilized enzyme reactor enzyme, pH and temperature not specified in the publication)
kcat/KM: 1.286 mM-1 s-1 for panvera peptide (free enzyme, pH and temperature not specified in the publication); 3.298 mM-1 s-1 for casein-FITC (free enzyme, pH and temperature not specified in the publication); 6.222 mM-1 s-1 for M-2420 peptide (free enzyme, pH and temperature not specified in the publication)
Names used: BACE1; beta-amyloid precursor protein cleaving enzyme; beta-secretase

Pandey, A.; Mungalpara, J.; Mohan, C.G. Comparative molecular field analysis and comparative molecular similarity indices analysis of hydroxyethylamine derivatives as selective human BACE-1 inhibitor (2010), Mol. Divers., 14, 39-49.
Organisms: Homo sapiens
Inhibitors (-): 3-(butylsulfonyl)-N-[(2S,3R)-1-(3,5-difluorophenyl)-4-[(3-ethylbenzyl)amino]-3-hydroxybutan-2-yl]-N2-(3,3,3-trifluoropropanoyl)-D-alaninamide; 3-(butylsulfonyl)-N-[(2S,3R)-1-(3,5-difluorophenyl)-4-[(3-ethylbenzyl)amino]-3-hydroxybutan-2-yl]-N2-(methoxyacetyl)-D-alaninamide; 3-(butylsulfonyl)-N-[(2S,3R)-1-(3,5-difluorophenyl)-4-[(3-ethylbenzyl)amino]-3-hydroxybutan-2-yl]-N2-(pyridin-3-ylacetyl)-D-alaninamide; 3-(butylsulfonyl)-N-[(2S,3R)-1-(3,5-difluorophenyl)-4-[(3-ethylbenzyl)amino]-3-hydroxybutan-2-yl]-N2-(pyridin-4-ylacetyl)-D-alaninamide; 3-(butylsulfonyl)-N2-(3-cyanopropanoyl)-N-[(2S,3R)-1-(3,5-difluorophenyl)-4-[(3-ethylbenzyl)amino]-3-hydroxybutan-2-yl]-D-alaninamide; 3-(butylsulfonyl)-N2-(cyclopropylcarbonyl)-N-[(2S,3R)-1-(3,5-difluorophenyl)-4-[(3-ethylbenzyl)amino]-3-hydroxybutan-2-yl]-D-alaninamide; 3-(cyclohexylsulfonyl)-N-[(2S,3R)-3-hydroxy-4-[(3-methoxybenzyl)amino]-1-phenylbutan-2-yl]propanamide; 3-(dibutylsulfamoyl)-N-[(2S,3R)-3-hydroxy-4-[(3-methoxybenzyl)amino]-1-phenylbutan-2-yl]propanamide; 3-(dipropylsulfamoyl)-N-[(2S,3R)-3-hydroxy-4-[(3-methoxybenzyl)amino]-1-phenylbutan-2-yl]propanamide; 3-(heptan-4-ylsulfonyl)-N-[(2S,3R)-3-hydroxy-4-[(3-methoxybenzyl)amino]-1-phenylbutan-2-yl]propanamide; 3-chloro-N-[(2R)-1-([1-(3,5-difluorophenyl)-4-[(3-ethylbenzyl)amino]-3-hydroxybutan-2-yl]amino)-3-(heptan-4-ylsulfonyl)-1-oxopropan-2-yl]benzamide; 4-(dipropylsulfamoyl)-N-[(2S,3R)-3-hydroxy-4-[(3-methoxybenzyl)amino]-1-phenylbutan-2-yl]butanamide; benzyl [(2S)-1-([(2S,3R)-1-(3,5-difluorophenyl)-4-[(3-ethylbenzyl)amino]-3-hydroxybutan-2-yl]amino)-3-(heptan-4-ylsulfonyl)-1-oxopropan-2-yl]carbamate; methyl [(2S)-1-([(2S,3R)-1-(3,5-difluorophenyl)-4-[(3-ethylbenzyl)amino]-3-hydroxybutan-2-yl]amino)-3-(heptan-4-ylsulfonyl)-1-oxopropan-2-yl]carbamate; N'-[(2S,3R)-1-(3,5-difluorophenyl)-3-hydroxy-4-[(3-iodobenzyl)amino]butan-2-yl]-5-methyl-N,N-dipropylbenzene-1,3-dicarboxamide; N'-[(2S,3R)-3-hydroxy-4-[(3-iodobenzyl)amino]-1-phenylbutan-2-yl]-N,N-dipropylbenzene-1,3-dicarboxamide; N'-[(2S,3R)-3-hydroxy-4-[(3-methoxybenzyl)amino]-1-phenylbutan-2-yl]-N,N-dipropylbenzene-1,3-dicarboxamide; N-acetyl-beta-alanyl-3-(butylsulfonyl)-N-[(2S,3R)-1-(3,5-difluorophenyl)-4-[(3-ethylbenzyl)amino]-3-hydroxybutan-2-yl]-D-alaninamide; N-[(2R)-1-([1-(3,5-difluorophenyl)-4-[(3-ethylbenzyl)amino]-3-hydroxybutan-2-yl]amino)-3-(heptan-4-ylsulfonyl)-1-oxopropan-2-yl]-2-methylbenzamide; N-[(2R)-1-([1-(3,5-difluorophenyl)-4-[(3-ethylbenzyl)amino]-3-hydroxybutan-2-yl]amino)-3-(heptan-4-ylsulfonyl)-1-oxopropan-2-yl]-3-hydroxybenzamide; N-[(2R)-1-([1-(3,5-difluorophenyl)-4-[(3-ethylbenzyl)amino]-3-hydroxybutan-2-yl]amino)-3-(heptan-4-ylsulfonyl)-1-oxopropan-2-yl]-4-(trifluoromethyl)benzamide; N-[(2R)-1-([1-(3,5-difluorophenyl)-4-[(3-ethylbenzyl)amino]-3-hydroxybutan-2-yl]amino)-3-(heptan-4-ylsulfonyl)-1-oxopropan-2-yl]-4-methoxybenzamide; N-[(2R)-1-([1-(3,5-difluorophenyl)-4-[(3-ethylbenzyl)amino]-3-hydroxybutan-2-yl]amino)-3-(heptan-4-ylsulfonyl)-1-oxopropan-2-yl]-4-methylbenzamide; N-[(2R)-1-([1-(3,5-difluorophenyl)-4-[(3-ethylbenzyl)amino]-3-hydroxybutan-2-yl]amino)-3-(heptan-4-ylsulfonyl)-1-oxopropan-2-yl]benzamide; N-[(2R)-1-([1-(3,5-difluorophenyl)-4-[(3-ethylbenzyl)amino]-3-hydroxybutan-2-yl]amino)-3-(heptan-4-ylsulfonyl)-1-oxopropan-2-yl]pyridine-2-carboxamide; N-[(2S)-3-(butylsulfonyl)-1-([(2S,3R)-1-(3,5-difluorophenyl)-4-[(3-ethylbenzyl)amino]-3-hydroxybutan-2-yl]amino)-1-oxopropan-2-yl]-1H-imidazole-2-carboxamide; N-[(2S)-3-(butylsulfonyl)-1-([(2S,3R)-1-(3,5-difluorophenyl)-4-[(3-ethylbenzyl)amino]-3-hydroxybutan-2-yl]amino)-1-oxopropan-2-yl]-4-hydroxypyridine-3-carboxamide; N-[(2S)-3-(butylsulfonyl)-1-([(2S,3R)-1-(3,5-difluorophenyl)-4-[(3-ethylbenzyl)amino]-3-hydroxybutan-2-yl]amino)-1-oxopropan-2-yl]-5-methyl-1H-pyrazole-3-carboxamide; N-[(2S)-3-(butylsulfonyl)-1-([(2S,3R)-1-(3,5-difluorophenyl)-4-[(3-ethylbenzyl)amino]-3-hydroxybutan-2-yl]amino)-1-oxopropan-2-yl]pyrazine-2-carboxamide; N-[(2S)-3-(butylsulfonyl)-1-([(2S,3R)-1-(3,5-difluorophenyl)-4-[(3-ethylbenzyl)amino]-3-hydroxybutan-2-yl]amino)-1-oxopropan-2-yl]pyridine-3-carboxamide
Inhibitors (-): N-[(2S)-3-(butylsulfonyl)-1-([(2S,3R)-1-(3,5-difluorophenyl)-4-[(3-ethylbenzyl)amino]-3-hydroxybutan-2-yl]amino)-1-oxopropan-2-yl]pyridine-4-carboxamide; N-[(2S,3R)-1-(3,5-difluorophenyl)-3-hydroxy-4-[(3-iodobenzyl)amino]butan-2-yl]-3-methylbenzamide; N-[(2S,3R)-3-hydroxy-4-[(3-methoxybenzyl)amino]-1-phenylbutan-2-yl]-3-(phenylsulfonyl)propanamide; N-[(2S,3R)-3-hydroxy-4-[(3-methoxybenzyl)amino]-1-phenylbutan-2-yl]-3-(piperidin-1-ylsulfonyl)propanamide; N-[(2S,3R)-3-hydroxy-4-[(3-methoxybenzyl)amino]-1-phenylbutan-2-yl]-3-[(3-methylbutyl)sulfamoyl]propanamide; N-[(2S,3R)-3-hydroxy-4-[(3-methoxybenzyl)amino]-1-phenylbutan-2-yl]-3-[(3-methylbutyl)sulfonyl]propanamide; N-[(2S,3R)-3-hydroxy-4-[(3-methoxybenzyl)amino]-1-phenylbutan-2-yl]-4-(phenylsulfonyl)butanamide; N-[(2S,3R)-3-hydroxy-4-[(3-methoxybenzyl)amino]-1-phenylbutan-2-yl]-4-(piperidin-1-ylsulfonyl)butanamide; N2-acetyl-3-(butylsulfonyl)-N-[(2S,3R)-1-(3,5-difluorophenyl)-4-[(3-ethylbenzyl)amino]-3-hydroxybutan-2-yl]-D-alaninamide; pyridin-3-ylmethyl [(2S)-1-([(2S,3R)-1-(3,5-difluorophenyl)-4-[(3-ethylbenzyl)amino]-3-hydroxybutan-2-yl]amino)-3-(heptan-4-ylsulfonyl)-1-oxopropan-2-yl]carbamate; pyridin-4-ylmethyl [(2S)-1-([(2S,3R)-1-(3,5-difluorophenyl)-4-[(3-ethylbenzyl)amino]-3-hydroxybutan-2-yl]amino)-3-(heptan-4-ylsulfonyl)-1-oxopropan-2-yl]carbamate; S-(tetrahydrofuran-3-yl) [(2S)-3-(butylsulfonyl)-1-([(2S,3R)-1-(3,5-difluorophenyl)-4-[(3-ethylbenzyl)amino]-3-hydroxybutan-2-yl]amino)-1-oxopropan-2-yl]carbamothioate
IC50: 0.000001 mM for N-[(2R)-1-([1-(3,5-difluorophenyl)-4-[(3-ethylbenzyl)amino]-3-hydroxybutan-2-yl]amino)-3-(heptan-4-ylsulfonyl)-1-oxopropan-2-yl]pyridine-2-carboxamide (pH and temperature not specified in the publication); 0.000002 mM for N-[(2R)-1-([1-(3,5-difluorophenyl)-4-[(3-ethylbenzyl)amino]-3-hydroxybutan-2-yl]amino)-3-(heptan-4-ylsulfonyl)-1-oxopropan-2-yl]benzamide (pH and temperature not specified in the publication); 0.000002 mM for N-[(2R)-1-([1-(3,5-difluorophenyl)-4-[(3-ethylbenzyl)amino]-3-hydroxybutan-2-yl]amino)-3-(heptan-4-ylsulfonyl)-1-oxopropan-2-yl]-3-hydroxybenzamide (pH and temperature not specified in the publication); 0.000002 mM for N-[(2S)-3-(butylsulfonyl)-1-([(2S,3R)-1-(3,5-difluorophenyl)-4-[(3-ethylbenzyl)amino]-3-hydroxybutan-2-yl]amino)-1-oxopropan-2-yl]pyridine-3-carboxamide (pH and temperature not specified in the publication); 0.000002 mM for N-[(2R)-1-([1-(3,5-difluorophenyl)-4-[(3-ethylbenzyl)amino]-3-hydroxybutan-2-yl]amino)-3-(heptan-4-ylsulfonyl)-1-oxopropan-2-yl]-4-methoxybenzamide (pH and temperature not specified in the publication); 0.000003 mM for pyridin-4-ylmethyl [(2S)-1-([(2S,3R)-1-(3,5-difluorophenyl)-4-[(3-ethylbenzyl)amino]-3-hydroxybutan-2-yl]amino)-3-(heptan-4-ylsulfonyl)-1-oxopropan-2-yl]carbamate (pH and temperature not specified in the publication); 0.000003 mM for benzyl [(2S)-1-([(2S,3R)-1-(3,5-difluorophenyl)-4-[(3-ethylbenzyl)amino]-3-hydroxybutan-2-yl]amino)-3-(heptan-4-ylsulfonyl)-1-oxopropan-2-yl]carbamate (pH and temperature not specified in the publication); 0.000003 mM for methyl [(2S)-1-([(2S,3R)-1-(3,5-difluorophenyl)-4-[(3-ethylbenzyl)amino]-3-hydroxybutan-2-yl]amino)-3-(heptan-4-ylsulfonyl)-1-oxopropan-2-yl]carbamate (pH and temperature not specified in the publication); 0.000004 mM for N2-acetyl-3-(butylsulfonyl)-N-[(2S,3R)-1-(3,5-difluorophenyl)-4-[(3-ethylbenzyl)amino]-3-hydroxybutan-2-yl]-D-alaninamide (pH and temperature not specified in the publication); 0.000004 mM for N-[(2S)-3-(butylsulfonyl)-1-([(2S,3R)-1-(3,5-difluorophenyl)-4-[(3-ethylbenzyl)amino]-3-hydroxybutan-2-yl]amino)-1-oxopropan-2-yl]-5-methyl-1H-pyrazole-3-carboxamide (pH and temperature not specified in the publication); 0.000004 mM for N-[(2R)-1-([1-(3,5-difluorophenyl)-4-[(3-ethylbenzyl)amino]-3-hydroxybutan-2-yl]amino)-3-(heptan-4-ylsulfonyl)-1-oxopropan-2-yl]-4-methylbenzamide (pH and temperature not specified in the publication); 0.000004 mM for 3-(butylsulfonyl)-N-[(2S,3R)-1-(3,5-difluorophenyl)-4-[(3-ethylbenzyl)amino]-3-hydroxybutan-2-yl]-N2-(3,3,3-trifluoropropanoyl)-D-alaninamide (pH and temperature not specified in the publication); 0.000004 mM for pyridin-3-ylmethyl [(2S)-1-([(2S,3R)-1-(3,5-difluorophenyl)-4-[(3-ethylbenzyl)amino]-3-hydroxybutan-2-yl]amino)-3-(heptan-4-ylsulfonyl)-1-oxopropan-2-yl]carbamate (pH and temperature not specified in the publication); 0.000004 mM for N-[(2S)-3-(butylsulfonyl)-1-([(2S,3R)-1-(3,5-difluorophenyl)-4-[(3-ethylbenzyl)amino]-3-hydroxybutan-2-yl]amino)-1-oxopropan-2-yl]-1H-imidazole-2-carboxamide (pH and temperature not specified in the publication); 0.000004 mM for N-[(2S)-3-(butylsulfonyl)-1-([(2S,3R)-1-(3,5-difluorophenyl)-4-[(3-ethylbenzyl)amino]-3-hydroxybutan-2-yl]amino)-1-oxopropan-2-yl]pyrazine-2-carboxamide (pH and temperature not specified in the publication); 0.000005 mM for N-[(2S)-3-(butylsulfonyl)-1-([(2S,3R)-1-(3,5-difluorophenyl)-4-[(3-ethylbenzyl)amino]-3-hydroxybutan-2-yl]amino)-1-oxopropan-2-yl]-4-hydroxypyridine-3-carboxamide (pH and temperature not specified in the publication); 0.000005 mM for N'-[(2S,3R)-1-(3,5-difluorophenyl)-3-hydroxy-4-[(3-iodobenzyl)amino]butan-2-yl]-5-methyl-N,N-dipropylbenzene-1,3-dicarboxamide (pH and temperature not specified in the publication); 0.000005 mM for 3-chloro-N-[(2R)-1-([1-(3,5-difluorophenyl)-4-[(3-ethylbenzyl)amino]-3-hydroxybutan-2-yl]amino)-3-(heptan-4-ylsulfonyl)-1-oxopropan-2-yl]benzamide (pH and temperature not specified in the publication); 0.000005 mM for N-[(2S)-3-(butylsulfonyl)-1-([(2S,3R)-1-(3,5-difluorophenyl)-4-[(3-ethylbenzyl)amino]-3-hydroxybutan-2-yl]amino)-1-oxopropan-2-yl]pyridine-4-carboxamide (pH and temperature not specified in the publication)
IC50: 0.000008 mM for 3-(butylsulfonyl)-N2-(3-cyanopropanoyl)-N-[(2S,3R)-1-(3,5-difluorophenyl)-4-[(3-ethylbenzyl)amino]-3-hydroxybutan-2-yl]-D-alaninamide (pH and temperature not specified in the publication); 0.00001 mM for 3-(butylsulfonyl)-N2-(cyclopropylcarbonyl)-N-[(2S,3R)-1-(3,5-difluorophenyl)-4-[(3-ethylbenzyl)amino]-3-hydroxybutan-2-yl]-D-alaninamide (pH and temperature not specified in the publication); 0.00001 mM for 3-(butylsulfonyl)-N-[(2S,3R)-1-(3,5-difluorophenyl)-4-[(3-ethylbenzyl)amino]-3-hydroxybutan-2-yl]-N2-(pyridin-3-ylacetyl)-D-alaninamide (pH and temperature not specified in the publication); 0.000011 mM for 3-(butylsulfonyl)-N-[(2S,3R)-1-(3,5-difluorophenyl)-4-[(3-ethylbenzyl)amino]-3-hydroxybutan-2-yl]-N2-(pyridin-4-ylacetyl)-D-alaninamide (pH and temperature not specified in the publication); 0.000013 mM for N2-acetyl-3-(butylsulfonyl)-N-[(2S,3R)-1-(3,5-difluorophenyl)-4-[(3-ethylbenzyl)amino]-3-hydroxybutan-2-yl]-D-alaninamide (pH and temperature not specified in the publication); 0.000015 mM for S-(tetrahydrofuran-3-yl) [(2S)-3-(butylsulfonyl)-1-([(2S,3R)-1-(3,5-difluorophenyl)-4-[(3-ethylbenzyl)amino]-3-hydroxybutan-2-yl]amino)-1-oxopropan-2-yl]carbamothioate (pH and temperature not specified in the publication); 0.000015 mM for N-[(2R)-1-([1-(3,5-difluorophenyl)-4-[(3-ethylbenzyl)amino]-3-hydroxybutan-2-yl]amino)-3-(heptan-4-ylsulfonyl)-1-oxopropan-2-yl]-2-methylbenzamide (pH and temperature not specified in the publication); 0.000022 mM for 3-(butylsulfonyl)-N-[(2S,3R)-1-(3,5-difluorophenyl)-4-[(3-ethylbenzyl)amino]-3-hydroxybutan-2-yl]-N2-(methoxyacetyl)-D-alaninamide (pH and temperature not specified in the publication); 0.000027 mM for N-acetyl-beta-alanyl-3-(butylsulfonyl)-N-[(2S,3R)-1-(3,5-difluorophenyl)-4-[(3-ethylbenzyl)amino]-3-hydroxybutan-2-yl]-D-alaninamide (pH and temperature not specified in the publication); 0.000053 mM for N-[(2R)-1-([1-(3,5-difluorophenyl)-4-[(3-ethylbenzyl)amino]-3-hydroxybutan-2-yl]amino)-3-(heptan-4-ylsulfonyl)-1-oxopropan-2-yl]-4-(trifluoromethyl)benzamide (pH and temperature not specified in the publication); 0.00031 mM for N'-[(2S,3R)-3-hydroxy-4-[(3-iodobenzyl)amino]-1-phenylbutan-2-yl]-N,N-dipropylbenzene-1,3-dicarboxamide (pH and temperature not specified in the publication); 0.000484 mM for 3-(dibutylsulfamoyl)-N-[(2S,3R)-3-hydroxy-4-[(3-methoxybenzyl)amino]-1-phenylbutan-2-yl]propanamide (pH and temperature not specified in the publication); 0.0005 mM for N'-[(2S,3R)-3-hydroxy-4-[(3-methoxybenzyl)amino]-1-phenylbutan-2-yl]-N,N-dipropylbenzene-1,3-dicarboxamide (pH and temperature not specified in the publication); 0.000596 mM for 3-(heptan-4-ylsulfonyl)-N-[(2S,3R)-3-hydroxy-4-[(3-methoxybenzyl)amino]-1-phenylbutan-2-yl]propanamide (pH and temperature not specified in the publication); 0.00109 mM for 3-(dipropylsulfamoyl)-N-[(2S,3R)-3-hydroxy-4-[(3-methoxybenzyl)amino]-1-phenylbutan-2-yl]propanamide (pH and temperature not specified in the publication); 0.00367 mM for 3-(cyclohexylsulfonyl)-N-[(2S,3R)-3-hydroxy-4-[(3-methoxybenzyl)amino]-1-phenylbutan-2-yl]propanamide (pH and temperature not specified in the publication); 0.003785 mM for N-[(2S,3R)-3-hydroxy-4-[(3-methoxybenzyl)amino]-1-phenylbutan-2-yl]-3-(piperidin-1-ylsulfonyl)propanamide (pH and temperature not specified in the publication); 0.0041 mM for N-[(2S,3R)-1-(3,5-difluorophenyl)-3-hydroxy-4-[(3-iodobenzyl)amino]butan-2-yl]-3-methylbenzamide (pH and temperature not specified in the publication); 0.004131 mM for N-[(2S,3R)-3-hydroxy-4-[(3-methoxybenzyl)amino]-1-phenylbutan-2-yl]-4-(phenylsulfonyl)butanamide (pH and temperature not specified in the publication); 0.005015 mM for N-[(2S,3R)-3-hydroxy-4-[(3-methoxybenzyl)amino]-1-phenylbutan-2-yl]-3-[(3-methylbutyl)sulfamoyl]propanamide (pH and temperature not specified in the publication); 0.005214 mM for N-[(2S,3R)-3-hydroxy-4-[(3-methoxybenzyl)amino]-1-phenylbutan-2-yl]-3-(phenylsulfonyl)propanamide (pH and temperature not specified in the publication)
IC50: 0.005614 mM for N-[(2S,3R)-3-hydroxy-4-[(3-methoxybenzyl)amino]-1-phenylbutan-2-yl]-3-[(3-methylbutyl)sulfonyl]propanamide (pH and temperature not specified in the publication); 0.006461 mM for N-[(2S,3R)-3-hydroxy-4-[(3-methoxybenzyl)amino]-1-phenylbutan-2-yl]-4-(piperidin-1-ylsulfonyl)butanamide (pH and temperature not specified in the publication); 0.00795 mM for 4-(dipropylsulfamoyl)-N-[(2S,3R)-3-hydroxy-4-[(3-methoxybenzyl)amino]-1-phenylbutan-2-yl]butanamide (pH and temperature not specified in the publication)
Names used: BACE1

Kobayashi, S.; Sasaki, T.; Katayama, T.; Hasegawa, T.; Nagano, A.; Sato, K. Temporal-spatial expression of presenilin 1 and the production of amyloid-beta after acute spinal cord injury in adult rat (2010), Neurochem. Int., 56, 387-393.
Organisms: Rattus norvegicus
Natural substrates and products: amyloid-beta precursor protein + H2O -> amyloid-beta protein 40 + amyloid-beta protein 42; CD44 + H2O -> ?; E-cadherin + H2O -> ?; ErbB4 + H2O -> ?; Notch-1 + H2O -> ?
Function: physiological function (gamma-secretase (regulated intramembrane proteolysis signaling) plays an important role in the restoration or collapse of axons in the white matter after hemisection of the spinal cord)
Expression: up-regulated (induced expression of PS1 represents induction of gamma-secretase activity in injured white matter axons)
Source tissue: spinal cord
Names used: gamma-secretase (gamma-secretase is composed of four proteins: presenilin, nicastrin, aph1, and pen2); presenilin 1 (catalytic subunit ofgamma-secretase)

Carson, R.; McKnight, A.J.; Todd, S.; Liu, W.W.; Heggarty, S.; Craig, D.; McGuinness, B.; Irvine, G.B.; Passmore, A.P.; Johnston, J.A. Variation in RTN3 and PPIL2 genes does not influence platelet membrane beta-secretase activity or susceptibility to Alzheimer’s disease in the northern Irish population (2009), Neuromolecular Med., 11, 337-344.
Organisms: Homo sapiens
Natural substrates and products: amyloid precursor protein + H2O -> fragments of amyloid precursor protein
Function: physiological function (BACE1 is the rate-limiting enzyme for production of beta-amyloid peptides, which are proposed to drive the pathological changes found in Alzheimer's disease)
Expression: down-regulated (reticulon 3 is a negative modulator of BACE1 (beta-secretase) proteolytic activity); up-regulated (peptidylprolyl isomerase (cyclophilin)-like 2 positively regulates BACE1 expression)
Source tissue: blood platelet
Application: medicine (common or potentially functional genetic variation in BACE1 interacting proteins (reticulon 3 and peptidylprolyl isomerase (cyclophilin)-like 2) does not affect platelet membrane beta-secretase activity or contributes to risk of Alzheimer's disease in the northern Irish population)
Names used: BACE1; beta-secretase; beta-site amyloid precursor protein cleaving enzyme

Heath, J.E.; Siedlak, S.L.; Zhu, X.; Lee, H.G.; Thakur, A.; Yan, R.; Perry, G.; Smith, M.A.; Castellani, R.J. Widespread distribution of reticulon-3 in various neurodegenerative diseases (2010), Neuropathology, 30, 574-579.
Organisms: Homo sapiens
Natural substrates and products: amyloid-beta precursor protein + H2O -> fragments of amyloid-beta precursor protein
Inhibitors (-): reticulon 3; reticulon 4
Source tissue: brain; brain stem; hippocampus
Names used: BACE1; beta-secretase enzyme 1

Ray, B.; Banerjee, P.K.; Greig, N.H.; Lahiri, D.K. Memantine treatment decreases levels of secreted Alzheimer’s amyloid precursor protein (APP) and amyloid beta (Abeta) peptide in the human neuroblastoma cells (2010), Neurosci. Lett., 470, 1-5.
Organisms: Homo sapiens
Natural substrates and products: amyloid precursor protein + H2O -> fragments of amyloid precursor protein
Inhibitors (-): memantine
Source tissue: neuroblastoma cell; SK-N-SH cell
Names used: BACE1; beta-secretase

Zhang, T.; Pan, B.S.; Zhao, B.; Zhang, L.M.; Huang, Y.L.; Sun, F.Y. Exacerbation of poststroke dementia by type 2 diabetes is associated with synergistic increases of beta-secretase activation and beta-amyloid generation in rat brains (2009), Neuroscience, 161, 1045-1056.
Organisms: Rattus norvegicus
Natural substrates and products: amyloid precursor protein + H2O -> fragments of amyloid precursor protein
Expression: up-regulated (exacerbation of poststroke dementia by type 2 diabetes is associated with synergistic increases of beta-secretase activation, high fat diet-streptozotocin treatment increases the stroke-induced elevation of BACE1 expression and activity in the rat hippocampus. Middle cerebral artery occlusion-high fat diet-streptozotocin rats demonstrate an increase in BACE1 mRNA to 239.6% 24 h after ischemic operation compared with sham-normal pellet diet rats)
Source tissue: hippocampus
Molecular weight: 65000 Da (SDS-PAGE)
Names used: BACE1; beta-secretase; beta-site amyloid precursor protein-cleaving enzyme

Huebbe, P.; Wagner, A.E.; Boesch-Saadatmandi, C.; Sellmer, F.; Wolffram, S.; Rimbach, G. Effect of dietary quercetin on brain quercetin levels and the expression of antioxidant and Alzheimers disease relevant genes in mice (2010), Pharmacol. Res., 61, 242-246.
Organisms: Mus musculus
Expression: mRNAand activity level of BACE1 in the cortex and hippocampus remain unchanged by dietary quercetin supplementation. Supplementing primary cortical neurons with 0.00001, 0.0001 and 0.001 mM quercetin does not result in any significant change in mRNA level of BACE
Source tissue: brain cortex; hippocampus
Names used: BACE1; beta-secretase; beta-site APP cleaving enzyme

Marumoto, S.; Miyazawa, M. beta-Secretase inhibitory effects of furanocoumarins from the root of Angelica dahurica (2010), Phytother. Res., 24, 510-513.
Organisms: Homo sapiens
Substrates and products: rhodamine-EVNLDAEFK-quencher + H2O -> ?
Inhibitors (-): (+)-byakangelicin; (+)-byakangelicol; (+)-oxypeucedanin; imperatorin (strongest inhibition of BACE1 activity); isoimperatorin; Lys-Thr-Glu-Glu-Ile-Ser-Glu-Val-Asn-(statine)-Val-Ala-Glu-Phe-OH
IC50: 0.0002 mM for Lys-Thr-Glu-Glu-Ile-Ser-Glu-Val-Asn-(statine)-Val-Ala-Glu-Phe-OH (in 50 mM sodium acetate, pH 4.5, at 25°C); 0.0918 mM for imperatorin (in 50 mM sodium acetate, pH 4.5, at 25°C); 0.1049 mM for (+)-byakangelicol (in 50 mM sodium acetate, pH 4.5, at 25°C); 0.2197 mM for (+)-byakangelicin (in 50 mM sodium acetate, pH 4.5, at 25°C); 0.2442 mM for isoimperatorin (in 50 mM sodium acetate, pH 4.5, at 25°C); 0.3592 mM for (+)-oxypeucedanin (in 50 mM sodium acetate, pH 4.5, at 25°C)
Names used: BACE1; beta-secretase